MNXR201076: reaction in the MetaNetX namespace

Reaction: L-seryl-[protein] + pentanoyl-CoA = O-pentanoyl-L-seryl-[protein] + CoA
Not balanced or not checked.

The same reaction in each source database:
- Rhea 68280: pentanoyl-CoA + L-seryl-[protein] = O-pentanoyl-L-seryl-[protein] + CoA
